Epervudine (INN)
KEGG drug D07899
Also called: Hevizos (TN)

Properties:
* Formula: C12H18N2O5
* Exact mass: 270.1216
* Mol weight: 270.28

Efficacy:
* Antiviral

Comment:
* Zidovudine type

Cross-references:
* CAS: 60136-25-6
* PubChem: 96024595
* LigandBox: D07899
